mRNA Processing
Pan troglodytes pathway, WikiPathways WP906
This pathway was inferred from Homo sapiens pathway WP411 (r95128)] with a 92.0% conversion rate.
Classified as: spliceosome pathway; transcription pathway

This process describes the conversion of precursor messenger RNA into mature messenger RNA (mRNA). 
The pre-mRNA molecule undergoes three main modifications. These modifications are 5' capping, 3' polyadenylation, and RNA splicing, which occur in the cell nucleus before the RNA is translated.

5' Capping: Capping of the pre-mRNA involves the addition of 7-methylguanosine (m7G) to the 5' end. The cap protects the 5' end of the primary RNA transcript from attack by ribonucleases that have specificity to the 3'5' phosphodiester bonds.

3' Processing: The pre-mRNA processing at the 3' end of the RNA molecule involves cleavage of its 3' end and then the addition of about 200 adenine residues to form a poly(A) tail. As the poly(A) tails is synthesised, it binds multiple copies of poly(A) binding protein, which protects the 3'end from ribonuclease digestion.

Splicing: RNA splicing is the process by which introns, regions of RNA that do not code for protein, are removed from the pre-mRNA and the remaining exons connected to re-form a single continuous molecule. 

Description adapted from Wikipedia: http://en.wikipedia.org/wiki/Post-transcriptional_modification

Pathway adapted from http://www.reactome.org.

Interactions (the order is not curated; it follows the arrows of the diagram):
1. 3' leads to 3'; 5'
2. 3'; 5' leads to 5'
3. iPo; Primary RNA transcript; 3'; Rngtt (capping enzyme); Rnmt (methyltransferase); 5'; 5'; 3'; 5'; Polr2a leads to 5' G cap; pre-mRNA; hnRNPs; 3'
4. 5' G cap; pre-mRNA; hnRNPs; 3' leads to U2 snRNP
5. (PRPF4, U4 snRNA, SSFA1 (SNU13)) -- snRNP Sm core complex
6. (Rnu6 RNA, SSFA1 (SNU13), PRPF4, LSM2) -- snRNP Sm core complex
7. (PRPF6, SNRNP40, U5 snRNA, TXNL4A) -- snRNP Sm core complex
8. (SSFA1 (SNU13), LSM2, PRPF8, EFTUD2) -- snRNP Sm core complex
9. SR-binding sites leads to Regulation of Alternative Splicing
10. Kinases Phosphorylating RS domains? leads to SR-kinases
11. CA leads to CA

Also drawn, without a connecting line: (U2AF1 (LOC748339), U2AF2); (SF3A2, SF3A1, SF3A3); (SF3B5, SF3B3, SF3B2, SF3B4, SF3B1); (SRSF9, SRSF1, SRSF6, SFRS3, SRSF2, SRSF5, SRSF7); (SNRPA1, SNRPB2); (RNGTT, SUPT5H, POLR2A, RNMT); (SNRPD3, SNRPD1 (LOC107976721), SNRPD2, SNRPF, SNRPE, SNRPG, SNRPB); (CSTF3, CSTF2, CSTF2T, CSTF1); (HNRNPM, HNRNPA1, HNRNPA2B1, HNRNPR, HNRPH2, HNRNPU, HNRPA3P1, HNRNPK, HNRNPD, HNRNPAB, HNRNPC, HNRNPL, RBMX, HNRNPH2 (HNRNPH1)); (NCBP2, NCBP1); (CPSF3, CPSF4, CPSF2, CPSF1); (U1 snRNA, SNRNP70, SNRPA); NUDT21; PABPN1; CLP1; PAPOLA; DHX9; FUS; RBM5; METTL3; NSEP1; CD2BP2; SUGP1; SMC1A; U2; SRSF4; CDC40; ATP; DNAJC8; DHX38; PRPF8; PHF5A; PTBP1; CLK1; DDX1; DICER1; CLK2; DDX20; CLK3; DHX8; PRPF18; CLK4; DHX15; CELF1; PRPF4B (PRP4K); DHX16; RBM39; SRPK1; NONO; SRPK2; XRN2; CELF4; PSKH1; SPOP; CELF2; PRPF3; PTBP2; PRPF40A; PPM1G; RBM17; PRMT1; LSM7; SFSWAP; PRMT2; SNRPN; TRA2B; PCBP2; NXF1; SREK1; SFPQ; SUGP2; CLASRP; TMED10; RNPS1; SRSF10; SRRM1; FAM177A1

Genes and proteins (126): PRPF4, SNRPA1, RBM17, SNRPD3, NCBP2, DNAJC8, RNGTT, LOC107976721, SF3A2, SNRPD2, XRN2, DHX16, HNRNPM, HNRNPA1, CELF2, SPOP, HNRNPA2B1, PHF5A, SF3B5, HNRNPR, PRPF6, NSEP1, SRSF9, SUGP1, SNU13, SF3B3, PRPF40A, PSKH1, SNRPB2, HNRPH2, SNRNP40, HNRNPU, PCBP2, LSM7, DDX1, SRPK1, LOC748339, TRA2B, SRPK2, HNRNPK, SUPT5H, FAM177A1, PRP4K, CELF1, SRSF1, CLP1, SNRPF, METTL3, SRSF6, NXF1, SF3B2, SFPQ, RBM5, PRPF3, SRSF10, CSTF3, PAPOLA, HNRNPD, CPSF3, HNRNPAB, CLASRP, POLR2A, DICER1, PABPN1, U2, PRMT1, CPSF4, SFSWAP, SFRS3, SF3A1, CD2BP2, LSM2, TMED10, CPSF2, CPSF1, SRSF2, PPM1G, NUDT21, SF3B4, CSTF2, DHX38, HNRNPC, SREK1, SRSF4, CLK2, PRPF8, SF3A3, SNRPN, CLK4, SF3B1, PRMT2, DDX20, NONO, CELF4, SRSF5, PRPF18, CSTF2T, PTBP1, CSTF1, HNRNPL, U2AF2, SRSF7, DHX9, SUGP2, SRRM1, RNMT, SNRPE, CDC40, SNRPG, RBMX, SNRPB, SMC1A, SNRNP70, TXNL4A, NCBP1, DHX8, CLK1, CLK3, PTBP2, EFTUD2, RBM39, SNRPA, HNRNPH1, FUS, RNPS1, DHX15

Metabolites: GMP (CAS 85-32-5), ATP (CAS 1927-31-7)

Diagram labels: Note: New participating members shown at each step; right click on blue text for detailed information; (1); mRNA Capping; (2); Processing of Intron-Containing Pre-mRNA; (3); mRNA 3'-end processing; CPSF; CstF; (2c); mRNA splicing (major pathway); CF I; Poly(A)-binding protein II; Formation of the Spliceosomal E complex; CF II; U1 snRNP; Poly(A) polymerase alpha; (2a); Internal methylation of mRNA; U2AF; RNA helicase A; Cap Binding; Serine/Argenine Rich Proteins(SR); Additional Factors; mRNA polyadenylation; Cleavage of mRNA at the 3'-end; Methylation of mRNA; snRNP Sm core complex; Cleavage at the 3'-Splice-Site and Exon Ligation; Poly(A)pb II; Poly(A) pol; (2b); Formation of pre-mRNPs; degraded; heterogeneous nuclear ribonucleoproteins; exon 1; exon 2; AAAAAAA; Spt5; Formation of the Spliceosomal A complex; YYYY; U2 snRNP; SR-proteins; U2 snRNPs; splicing factor SF3B; CFI; splicing factor SF3A; RNA helicase; SF3b14b; Accessory Proteins; SR protein kinases; splicesome associated helicases; RNAi pathway; Formation of the Spliceosomal B complex; U4:U5:U6 tri-snRNP complex; Lariat Formation and 5'-Splice Site Cleavage; Misc.; U4 snRNP; U6 snRNP; U5 snRNP; mRNA splice site selection; SR protein phosphatases; Formation of the active Spliceosomal C complex; hnRNP regulators; Additional SR proteins; U4/U6; SR-binding sites; Putative Alternative Splicing Regulators; SR-phosphatases; intron; Formation of the Spliceosomal C complex; SR-repressor proteins
Notes on components:
- U4 snRNA: GenBank sequence: M10328, M18004
- Rnu6 RNA: GenBank sequence: M10329
- SRSF9: PMID: 12738786, PMID: 12024014 (associated with hnRNP A1 splicing)
- SUGP1: inferred from: SURP 2, G patch protein, UniProt:O60378
- PSKH1: PMID: 12466556
- SRPK1: PMID: 12773558
- SRPK2: PMID: 12773558
- FAM177A1: PMID: 14729963
- SRSF1: Antagonist splicing factor
- U5 snRNA: GenBank sequence: AB021173
- U1 snRNA: GenBank sequence: J00645
- SRSF10: FUSI MOUSE PMID: 11684676
- U2: GenBank sequence: K00027
- PPM1G: PMID: 12773558
- SREK1: PMID: 14559993. SRrp86 is a unique member of the SR protein superfamily containing one RNA recognition motif and two serine-arginine (SR)-rich domains separated by an unusual glutamic acid-lysine (EK)-rich region. Previously, we showed that SRrp86 could regulate alternative splicing by both positively and negatively modulating the activity of other SR proteins and that the unique EK domain could inhibit both constitutive and alternative splicing. These functions were most consistent with the model in which SRrp86 functions by interacting with and thereby modulating the activity of target proteins. To identify the specific proteins that interact with SRrp86, we used a yeast two-hybrid library screen and immunoprecipitation coupled to mass spectrometry. We show that SRrp86 interacts with all of the core SR proteins, as well as a subset of other splicing regulatory proteins, including SAF-B, hnRNP G, YB-1, and p72. In contrast to previous results that showed activation of SRp20 by SRrp86, we now show that SAF-B, hnRNP G, and 9G8 all antagonize the activity of SRrp86. Overall, we conclude that not only does SRrp86 regulate SR protein activity but that it is, in turn, regulated by other splicing factors to control alternative splice site selection.
- CLK1: PMID: 15010457: Inhibitor John C. Bell, PhD Professor, Depts. of Medicine and Biochemistry, Microbiology & Immunology University of Ottawa Career Scientist, Ottawa Regional Cancer Centre Associate Scientist, The Ottawa Hospital Research Institute Telephone: 613-737-7700 ext 6893 Fax: 613-247-3524 Email: [e-mail address] The control of pre-mRNA splicing by the Clk kinase family We are studying a family of kinases which we believe provide an interface between intracellular signaling networks and the post-transcriptional mechanism of mRNA splicing. We are performing a structure:function analysis of the three Clk family members to identify domains in the three proteins which are involved in regulating splicing. Using homologous recombination we are generating null strains of mice which are lacking one, two or all three Clk genes. The Clk kinases all possess dual specificity kinase activity and yeast expression systems are being used to produce large amounts of the kinase to perform a detailed analysis of the sites of serine, threonine and tyrosine autophosphorylation within the kinase.
- RNPS1: PMID: 14729963
References:
- Carmody SR et al. (2009) mRNA nuclear export at a glance. J Cell Sci. PMID 19494120